8'-Hydroxyabscisate (cpd11194) in ModelSEED biochemistry

formula C15H19O5, charge -1, mass 279.0; SMILES CC1=CC(=O)C[C@](C)(CO)[C@@]1(O)/C=C/C(C)=C\C(=O)[O-]; InChIKey AVFORCKFTWHFAR-ZSIFGTMLSA-M

Synonyms: (+)-8'-hydroxyabscisate; (2Z,4E)-5-[(1R,6R)-1-hydroxy-6-(hydroxymethyl)-2,6-dimethyl-4-oxocyclohex-2-en-1-yl]-3-methylpenta-2,4-dienoate; 8'-HOABA; 8'-Hydroxyabscisic acid

KEGG C15514; MetaCyc CPD-7234; ChEBI 58490

Formed in:
- NADPH + O2 + H+ + (-)-ABA => H2O + NADP + 8'-Hydroxyabscisate (rxn04981, EC 1.14.13.93)
- NADPH + O2 + (-)-ABA => NADP + 8'-Hydroxyabscisate (rxn30561, EC 1.14.13.93-)
- O2 + (-)-ABA + Reduced flavin <=> H2O + H+ + 8'-Hydroxyabscisate + Flavin (rxn41567, EC 1.14.14.eo)
- O2 + (-)-ABA + reduced [NADPH--hemoprotein reductase] <=> H2O + H+ + 8'-Hydroxyabscisate + oxidized [NADPH--hemoprotein reductase] (rxn48793)
Consumed in:
- 8'-Hydroxyabscisate => Phaseic acid (rxn07407)